Organism: Bos taurus

Pathways
Cardiolipin Biosynthesis CL(18:2(9Z,12Z)/20:4(5Z,8Z,11Z,14Z)/22:6(4Z,7Z,10Z,13Z,16Z,19Z)/18:2(9Z,12Z)) (SMP0079672); Cardiolipin Biosynthesis CL(18:2(9Z,12Z)/20:4(5Z,8Z,11Z,14Z)/22:6(4Z,7Z,10Z,13Z,16Z,19Z)/20:4(5Z,8Z,11Z,14Z)) (SMP0079673); Cardiolipin Biosynthesis CL(18:2(9Z,12Z)/20:4(5Z,8Z,11Z,14Z)/22:6(4Z,7Z,10Z,13Z,16Z,19Z)/22:6(4Z,7Z,10Z,13Z,16Z,19Z)) (SMP0079674); Cardiolipin Biosynthesis CL(18:2(9Z,12Z)/20:4(8Z,11Z,14Z,17Z)/20:4(8Z,11Z,14Z,17Z)/20:4(8Z,11Z,14Z,17Z)) (SMP0079675); Cardiolipin Biosynthesis CL(18:2(9Z,12Z)/22:5(4Z,7Z,10Z,13Z,16Z)/18:2(9Z,12Z)/22:5(4Z,7Z,10Z,13Z,16Z)) (SMP0079676); Cardiolipin Biosynthesis CL(18:2(9Z,12Z)/22:5(4Z,7Z,10Z,13Z,16Z)/18:2(9Z,12Z)/22:5(7Z,10Z,13Z,16Z,19Z)) (SMP0079677); Cardiolipin Biosynthesis CL(18:2(9Z,12Z)/22:5(4Z,7Z,10Z,13Z,16Z)/18:2(9Z,12Z)/22:6(4Z,7Z,10Z,13Z,16Z,19Z)) (SMP0079678); Cardiolipin Biosynthesis CL(18:2(9Z,12Z)/22:5(4Z,7Z,10Z,13Z,16Z)/20:4(5Z,8Z,11Z,14Z)/18:2(9Z,12Z)) (SMP0079679); Cardiolipin Biosynthesis CL(18:2(9Z,12Z)/22:5(4Z,7Z,10Z,13Z,16Z)/20:4(5Z,8Z,11Z,14Z)/20:4(5Z,8Z,11Z,14Z)) (SMP0079680); Cardiolipin Biosynthesis CL(18:2(9Z,12Z)/22:5(4Z,7Z,10Z,13Z,16Z)/20:4(5Z,8Z,11Z,14Z)/22:5(4Z,7Z,10Z,13Z,16Z)) (SMP0079681); Cardiolipin Biosynthesis CL(18:2(9Z,12Z)/22:5(4Z,7Z,10Z,13Z,16Z)/20:4(5Z,8Z,11Z,14Z)/22:5(7Z,10Z,13Z,16Z,19Z)) (SMP0079682); Cardiolipin Biosynthesis CL(18:2(9Z,12Z)/22:5(4Z,7Z,10Z,13Z,16Z)/22:5(4Z,7Z,10Z,13Z,16Z)/16:0) (SMP0079683); Cardiolipin Biosynthesis CL(18:2(9Z,12Z)/22:5(4Z,7Z,10Z,13Z,16Z)/22:5(4Z,7Z,10Z,13Z,16Z)/16:1(9Z)) (SMP0079684); Cardiolipin Biosynthesis CL(18:2(9Z,12Z)/22:5(4Z,7Z,10Z,13Z,16Z)/22:5(4Z,7Z,10Z,13Z,16Z)/18:0) (SMP0079685); Cardiolipin Biosynthesis CL(18:2(9Z,12Z)/22:5(4Z,7Z,10Z,13Z,16Z)/22:5(4Z,7Z,10Z,13Z,16Z)/18:1(11Z)) (SMP0079686); Cardiolipin Biosynthesis CL(18:2(9Z,12Z)/22:5(4Z,7Z,10Z,13Z,16Z)/22:5(4Z,7Z,10Z,13Z,16Z)/18:1(9Z)) (SMP0079687); Cardiolipin Biosynthesis CL(18:2(9Z,12Z)/22:5(4Z,7Z,10Z,13Z,16Z)/22:5(4Z,7Z,10Z,13Z,16Z)/18:2(9Z,12Z)) (SMP0079688); Cardiolipin Biosynthesis CL(18:2(9Z,12Z)/22:5(4Z,7Z,10Z,13Z,16Z)/22:5(4Z,7Z,10Z,13Z,16Z)/20:4(5Z,8Z,11Z,14Z)) (SMP0079689); Cardiolipin Biosynthesis CL(18:2(9Z,12Z)/22:5(4Z,7Z,10Z,13Z,16Z)/22:5(4Z,7Z,10Z,13Z,16Z)/22:5(4Z,7Z,10Z,13Z,16Z)) (SMP0079690); Cardiolipin Biosynthesis CL(18:2(9Z,12Z)/22:5(4Z,7Z,10Z,13Z,16Z)/22:5(4Z,7Z,10Z,13Z,16Z)/22:5(7Z,10Z,13Z,16Z,19Z)) (SMP0079691); Cardiolipin Biosynthesis CL(18:2(9Z,12Z)/22:5(4Z,7Z,10Z,13Z,16Z)/22:5(4Z,7Z,10Z,13Z,16Z)/22:6(4Z,7Z,10Z,13Z,16Z,19Z)) (SMP0079692); Cardiolipin Biosynthesis CL(18:2(9Z,12Z)/22:5(4Z,7Z,10Z,13Z,16Z)/22:5(7Z,10Z,13Z,16Z,19Z)/16:0) (SMP0079693); Cardiolipin Biosynthesis CL(18:2(9Z,12Z)/22:5(4Z,7Z,10Z,13Z,16Z)/22:5(7Z,10Z,13Z,16Z,19Z)/16:1(9Z)) (SMP0079694); Cardiolipin Biosynthesis CL(18:2(9Z,12Z)/22:5(4Z,7Z,10Z,13Z,16Z)/22:5(7Z,10Z,13Z,16Z,19Z)/18:0) (SMP0079695); Cardiolipin Biosynthesis CL(18:2(9Z,12Z)/22:5(4Z,7Z,10Z,13Z,16Z)/22:5(7Z,10Z,13Z,16Z,19Z)/18:1(11Z)) (SMP0079696); Cardiolipin Biosynthesis CL(18:2(9Z,12Z)/22:5(4Z,7Z,10Z,13Z,16Z)/22:5(7Z,10Z,13Z,16Z,19Z)/18:1(9Z)) (SMP0079697); Cardiolipin Biosynthesis CL(18:2(9Z,12Z)/22:5(4Z,7Z,10Z,13Z,16Z)/22:5(7Z,10Z,13Z,16Z,19Z)/18:2(9Z,12Z)) (SMP0079698); Cardiolipin Biosynthesis CL(18:2(9Z,12Z)/22:5(4Z,7Z,10Z,13Z,16Z)/22:5(7Z,10Z,13Z,16Z,19Z)/20:4(5Z,8Z,11Z,14Z)) (SMP0079699); Cardiolipin Biosynthesis CL(18:2(9Z,12Z)/22:5(4Z,7Z,10Z,13Z,16Z)/22:5(7Z,10Z,13Z,16Z,19Z)/22:5(4Z,7Z,10Z,13Z,16Z)) (SMP0079700); Cardiolipin Biosynthesis CL(18:2(9Z,12Z)/22:5(4Z,7Z,10Z,13Z,16Z)/22:5(7Z,10Z,13Z,16Z,19Z)/22:5(7Z,10Z,13Z,16Z,19Z)) (SMP0079701); Cardiolipin Biosynthesis CL(18:2(9Z,12Z)/22:5(4Z,7Z,10Z,13Z,16Z)/22:5(7Z,10Z,13Z,16Z,19Z)/22:6(4Z,7Z,10Z,13Z,16Z,19Z)) (SMP0079702); Cardiolipin Biosynthesis CL(18:2(9Z,12Z)/22:5(4Z,7Z,10Z,13Z,16Z)/22:6(4Z,7Z,10Z,13Z,16Z,19Z)/18:2(9Z,12Z)) (SMP0079703); Cardiolipin Biosynthesis CL(18:2(9Z,12Z)/22:5(4Z,7Z,10Z,13Z,16Z)/22:6(4Z,7Z,10Z,13Z,16Z,19Z)/22:5(4Z,7Z,10Z,13Z,16Z)) (SMP0079704); Cardiolipin Biosynthesis CL(18:2(9Z,12Z)/22:5(4Z,7Z,10Z,13Z,16Z)/22:6(4Z,7Z,10Z,13Z,16Z,19Z)/22:5(7Z,10Z,13Z,16Z,19Z)) (SMP0079705); Cardiolipin Biosynthesis CL(18:2(9Z,12Z)/22:5(4Z,7Z,10Z,13Z,16Z)/22:6(4Z,7Z,10Z,13Z,16Z,19Z)/22:6(4Z,7Z,10Z,13Z,16Z,19Z)) (SMP0079706); Cardiolipin Biosynthesis CL(18:2(9Z,12Z)/22:5(7Z,10Z,13Z,16Z,19Z)/18:2(9Z,12Z)/22:5(7Z,10Z,13Z,16Z,19Z)) (SMP0079707); Cardiolipin Biosynthesis CL(18:2(9Z,12Z)/22:5(7Z,10Z,13Z,16Z,19Z)/18:2(9Z,12Z)/22:6(4Z,7Z,10Z,13Z,16Z,19Z)) (SMP0079708); Cardiolipin Biosynthesis CL(18:2(9Z,12Z)/22:5(7Z,10Z,13Z,16Z,19Z)/20:4(5Z,8Z,11Z,14Z)/18:2(9Z,12Z)) (SMP0079709); Cardiolipin Biosynthesis CL(18:2(9Z,12Z)/22:5(7Z,10Z,13Z,16Z,19Z)/20:4(5Z,8Z,11Z,14Z)/20:4(5Z,8Z,11Z,14Z)) (SMP0079710); Cardiolipin Biosynthesis CL(18:2(9Z,12Z)/22:5(7Z,10Z,13Z,16Z,19Z)/20:4(5Z,8Z,11Z,14Z)/22:5(4Z,7Z,10Z,13Z,16Z)) (SMP0079711); Cardiolipin Biosynthesis CL(18:2(9Z,12Z)/22:5(7Z,10Z,13Z,16Z,19Z)/20:4(5Z,8Z,11Z,14Z)/22:5(7Z,10Z,13Z,16Z,19Z)) (SMP0079712); Cardiolipin Biosynthesis CL(18:2(9Z,12Z)/22:5(7Z,10Z,13Z,16Z,19Z)/22:5(4Z,7Z,10Z,13Z,16Z)/16:0) (SMP0079713); Cardiolipin Biosynthesis CL(18:2(9Z,12Z)/22:5(7Z,10Z,13Z,16Z,19Z)/22:5(4Z,7Z,10Z,13Z,16Z)/16:1(9Z)) (SMP0079714); Cardiolipin Biosynthesis CL(18:2(9Z,12Z)/22:5(7Z,10Z,13Z,16Z,19Z)/22:5(4Z,7Z,10Z,13Z,16Z)/18:0) (SMP0079715); Cardiolipin Biosynthesis CL(18:2(9Z,12Z)/22:5(7Z,10Z,13Z,16Z,19Z)/22:5(4Z,7Z,10Z,13Z,16Z)/18:1(11Z)) (SMP0079716); Cardiolipin Biosynthesis CL(18:2(9Z,12Z)/22:5(7Z,10Z,13Z,16Z,19Z)/22:5(4Z,7Z,10Z,13Z,16Z)/18:1(9Z)) (SMP0079717); Cardiolipin Biosynthesis CL(18:2(9Z,12Z)/22:5(7Z,10Z,13Z,16Z,19Z)/22:5(4Z,7Z,10Z,13Z,16Z)/18:2(9Z,12Z)) (SMP0079718); Cardiolipin Biosynthesis CL(18:2(9Z,12Z)/22:5(7Z,10Z,13Z,16Z,19Z)/22:5(4Z,7Z,10Z,13Z,16Z)/20:4(5Z,8Z,11Z,14Z)) (SMP0079719); Cardiolipin Biosynthesis CL(18:2(9Z,12Z)/22:5(7Z,10Z,13Z,16Z,19Z)/22:5(4Z,7Z,10Z,13Z,16Z)/22:5(4Z,7Z,10Z,13Z,16Z)) (SMP0079720); Cardiolipin Biosynthesis CL(18:2(9Z,12Z)/22:5(7Z,10Z,13Z,16Z,19Z)/22:5(4Z,7Z,10Z,13Z,16Z)/22:5(7Z,10Z,13Z,16Z,19Z)) (SMP0079721); Cardiolipin Biosynthesis CL(18:2(9Z,12Z)/22:5(7Z,10Z,13Z,16Z,19Z)/22:5(4Z,7Z,10Z,13Z,16Z)/22:6(4Z,7Z,10Z,13Z,16Z,19Z)) (SMP0079722); Cardiolipin Biosynthesis CL(18:2(9Z,12Z)/22:5(7Z,10Z,13Z,16Z,19Z)/22:5(7Z,10Z,13Z,16Z,19Z)/16:0) (SMP0079723); Cardiolipin Biosynthesis CL(18:2(9Z,12Z)/22:5(7Z,10Z,13Z,16Z,19Z)/22:5(7Z,10Z,13Z,16Z,19Z)/16:1(9Z)) (SMP0079724); Cardiolipin Biosynthesis CL(18:2(9Z,12Z)/22:5(7Z,10Z,13Z,16Z,19Z)/22:5(7Z,10Z,13Z,16Z,19Z)/18:0) (SMP0079725); Cardiolipin Biosynthesis CL(18:2(9Z,12Z)/22:5(7Z,10Z,13Z,16Z,19Z)/22:5(7Z,10Z,13Z,16Z,19Z)/18:1(11Z)) (SMP0079726); Cardiolipin Biosynthesis CL(18:2(9Z,12Z)/22:5(7Z,10Z,13Z,16Z,19Z)/22:5(7Z,10Z,13Z,16Z,19Z)/18:1(9Z)) (SMP0079727); Cardiolipin Biosynthesis CL(18:2(9Z,12Z)/22:5(7Z,10Z,13Z,16Z,19Z)/22:5(7Z,10Z,13Z,16Z,19Z)/18:2(9Z,12Z)) (SMP0079728); Cardiolipin Biosynthesis CL(18:2(9Z,12Z)/22:5(7Z,10Z,13Z,16Z,19Z)/22:5(7Z,10Z,13Z,16Z,19Z)/20:4(5Z,8Z,11Z,14Z)) (SMP0079729); Cardiolipin Biosynthesis CL(18:2(9Z,12Z)/22:5(7Z,10Z,13Z,16Z,19Z)/22:5(7Z,10Z,13Z,16Z,19Z)/22:5(4Z,7Z,10Z,13Z,16Z)) (SMP0079730); Cardiolipin Biosynthesis CL(18:2(9Z,12Z)/22:5(7Z,10Z,13Z,16Z,19Z)/22:5(7Z,10Z,13Z,16Z,19Z)/22:5(7Z,10Z,13Z,16Z,19Z)) (SMP0079731); Cardiolipin Biosynthesis CL(18:2(9Z,12Z)/22:5(7Z,10Z,13Z,16Z,19Z)/22:5(7Z,10Z,13Z,16Z,19Z)/22:6(4Z,7Z,10Z,13Z,16Z,19Z)) (SMP0079732); Cardiolipin Biosynthesis CL(18:2(9Z,12Z)/22:5(7Z,10Z,13Z,16Z,19Z)/22:6(4Z,7Z,10Z,13Z,16Z,19Z)/18:2(9Z,12Z)) (SMP0079733); Cardiolipin Biosynthesis CL(18:2(9Z,12Z)/22:5(7Z,10Z,13Z,16Z,19Z)/22:6(4Z,7Z,10Z,13Z,16Z,19Z)/22:5(4Z,7Z,10Z,13Z,16Z)) (SMP0079734); Cardiolipin Biosynthesis CL(18:2(9Z,12Z)/22:5(7Z,10Z,13Z,16Z,19Z)/22:6(4Z,7Z,10Z,13Z,16Z,19Z)/22:5(7Z,10Z,13Z,16Z,19Z)) (SMP0079735); Cardiolipin Biosynthesis CL(18:2(9Z,12Z)/22:5(7Z,10Z,13Z,16Z,19Z)/22:6(4Z,7Z,10Z,13Z,16Z,19Z)/22:6(4Z,7Z,10Z,13Z,16Z,19Z)) (SMP0079736); Cardiolipin Biosynthesis CL(18:2(9Z,12Z)/22:6(4Z,7Z,10Z,13Z,16Z,19Z)/18:2(9Z,12Z)/22:6(4Z,7Z,10Z,13Z,16Z,19Z)) (SMP0079737); Cardiolipin Biosynthesis CL(18:2(9Z,12Z)/22:6(4Z,7Z,10Z,13Z,16Z,19Z)/20:4(5Z,8Z,11Z,14Z)/18:2(9Z,12Z)) (SMP0079738); Cardiolipin Biosynthesis CL(18:2(9Z,12Z)/22:6(4Z,7Z,10Z,13Z,16Z,19Z)/20:4(5Z,8Z,11Z,14Z)/20:4(5Z,8Z,11Z,14Z)) (SMP0079739); Cardiolipin Biosynthesis CL(18:2(9Z,12Z)/22:6(4Z,7Z,10Z,13Z,16Z,19Z)/20:4(5Z,8Z,11Z,14Z)/22:6(4Z,7Z,10Z,13Z,16Z,19Z)) (SMP0079740); Cardiolipin Biosynthesis CL(18:2(9Z,12Z)/22:6(4Z,7Z,10Z,13Z,16Z,19Z)/22:5(4Z,7Z,10Z,13Z,16Z)/18:2(9Z,12Z)) (SMP0079741); Cardiolipin Biosynthesis CL(18:2(9Z,12Z)/22:6(4Z,7Z,10Z,13Z,16Z,19Z)/22:5(4Z,7Z,10Z,13Z,16Z)/22:5(4Z,7Z,10Z,13Z,16Z)) (SMP0079742); Cardiolipin Biosynthesis CL(18:2(9Z,12Z)/22:6(4Z,7Z,10Z,13Z,16Z,19Z)/22:5(4Z,7Z,10Z,13Z,16Z)/22:5(7Z,10Z,13Z,16Z,19Z)) (SMP0079743); Cardiolipin Biosynthesis CL(18:2(9Z,12Z)/22:6(4Z,7Z,10Z,13Z,16Z,19Z)/22:5(4Z,7Z,10Z,13Z,16Z)/22:6(4Z,7Z,10Z,13Z,16Z,19Z)) (SMP0079744); Cardiolipin Biosynthesis CL(18:2(9Z,12Z)/22:6(4Z,7Z,10Z,13Z,16Z,19Z)/22:5(7Z,10Z,13Z,16Z,19Z)/18:2(9Z,12Z)) (SMP0079745); Cardiolipin Biosynthesis CL(18:2(9Z,12Z)/22:6(4Z,7Z,10Z,13Z,16Z,19Z)/22:5(7Z,10Z,13Z,16Z,19Z)/22:5(4Z,7Z,10Z,13Z,16Z)) (SMP0079746); Cardiolipin Biosynthesis CL(18:2(9Z,12Z)/22:6(4Z,7Z,10Z,13Z,16Z,19Z)/22:5(7Z,10Z,13Z,16Z,19Z)/22:5(7Z,10Z,13Z,16Z,19Z)) (SMP0079747); Cardiolipin Biosynthesis CL(18:2(9Z,12Z)/22:6(4Z,7Z,10Z,13Z,16Z,19Z)/22:5(7Z,10Z,13Z,16Z,19Z)/22:6(4Z,7Z,10Z,13Z,16Z,19Z)) (SMP0079748); Cardiolipin Biosynthesis CL(18:2(9Z,12Z)/22:6(4Z,7Z,10Z,13Z,16Z,19Z)/22:6(4Z,7Z,10Z,13Z,16Z,19Z)/16:0) (SMP0079749); Cardiolipin Biosynthesis CL(18:2(9Z,12Z)/22:6(4Z,7Z,10Z,13Z,16Z,19Z)/22:6(4Z,7Z,10Z,13Z,16Z,19Z)/16:1(9Z)) (SMP0079750); Cardiolipin Biosynthesis CL(18:2(9Z,12Z)/22:6(4Z,7Z,10Z,13Z,16Z,19Z)/22:6(4Z,7Z,10Z,13Z,16Z,19Z)/18:0) (SMP0079751); Cardiolipin Biosynthesis CL(18:2(9Z,12Z)/22:6(4Z,7Z,10Z,13Z,16Z,19Z)/22:6(4Z,7Z,10Z,13Z,16Z,19Z)/18:1(11Z)) (SMP0079752); Cardiolipin Biosynthesis CL(18:2(9Z,12Z)/22:6(4Z,7Z,10Z,13Z,16Z,19Z)/22:6(4Z,7Z,10Z,13Z,16Z,19Z)/18:1(9Z)) (SMP0079753); Cardiolipin Biosynthesis CL(18:2(9Z,12Z)/22:6(4Z,7Z,10Z,13Z,16Z,19Z)/22:6(4Z,7Z,10Z,13Z,16Z,19Z)/18:2(9Z,12Z)) (SMP0079754); Cardiolipin Biosynthesis CL(18:2(9Z,12Z)/22:6(4Z,7Z,10Z,13Z,16Z,19Z)/22:6(4Z,7Z,10Z,13Z,16Z,19Z)/20:4(5Z,8Z,11Z,14Z)) (SMP0079755); Cardiolipin Biosynthesis CL(18:2(9Z,12Z)/22:6(4Z,7Z,10Z,13Z,16Z,19Z)/22:6(4Z,7Z,10Z,13Z,16Z,19Z)/22:5(4Z,7Z,10Z,13Z,16Z)) (SMP0079756); Cardiolipin Biosynthesis CL(18:2(9Z,12Z)/22:6(4Z,7Z,10Z,13Z,16Z,19Z)/22:6(4Z,7Z,10Z,13Z,16Z,19Z)/22:5(7Z,10Z,13Z,16Z,19Z)) (SMP0079757); Cardiolipin Biosynthesis CL(18:2(9Z,12Z)/22:6(4Z,7Z,10Z,13Z,16Z,19Z)/22:6(4Z,7Z,10Z,13Z,16Z,19Z)/22:6(4Z,7Z,10Z,13Z,16Z,19Z)) (SMP0079758); Cardiolipin Biosynthesis CL(20:1(11Z)/18:2(9Z,12Z)/18:1(11Z)/18:1(11Z)) (SMP0079759); Cardiolipin Biosynthesis CL(20:1(11Z)/18:2(9Z,12Z)/18:1(11Z)/18:1(9Z)) (SMP0079760); Cardiolipin Biosynthesis CL(20:1(11Z)/18:2(9Z,12Z)/18:1(9Z)/18:1(11Z)) (SMP0079761); Cardiolipin Biosynthesis CL(20:1(11Z)/18:2(9Z,12Z)/18:1(9Z)/18:1(9Z)) (SMP0079762); Cardiolipin Biosynthesis CL(20:1(11Z)/18:2(9Z,12Z)/18:2(9Z,12Z)/18:1(11Z)) (SMP0079763); Cardiolipin Biosynthesis CL(20:1(11Z)/18:2(9Z,12Z)/18:2(9Z,12Z)/18:1(9Z)) (SMP0079764); Cardiolipin Biosynthesis CL(20:2(11Z,14Z)/18:2(9Z,12Z)/18:2(9Z,12Z)/18:1(11Z)) (SMP0079765); Cardiolipin Biosynthesis CL(20:2(11Z,14Z)/18:2(9Z,12Z)/18:2(9Z,12Z)/18:1(9Z)) (SMP0079766); Cardiolipin Biosynthesis CL(20:2(11Z,14Z)/18:2(9Z,12Z)/18:2(9Z,12Z)/18:2(9Z,12Z)) (SMP0079767); Cardiolipin Biosynthesis CL(20:3(5Z,8Z,11Z)/18:2(9Z,12Z)/18:2(9Z,12Z)/18:2(9Z,12Z)) (SMP0079768); Cardiolipin Biosynthesis CL(20:3(5Z,8Z,11Z)/20:3(5Z,8Z,11Z)/18:2(9Z,12Z)/18:2(9Z,12Z)) (SMP0079769); Cardiolipin Biosynthesis CL(20:3(5Z,8Z,11Z)/20:3(8Z,11Z,14Z)/18:2(9Z,12Z)/18:2(9Z,12Z)) (SMP0079770); Cardiolipin Biosynthesis CL(20:3(8Z,11Z,14Z)/18:2(9Z,12Z)/18:2(9Z,12Z)/18:2(9Z,12Z)) (SMP0079771); Cardiolipin Biosynthesis CL(20:3(8Z,11Z,14Z)/20:3(5Z,8Z,11Z)/18:2(9Z,12Z)/18:2(9Z,12Z)) (SMP0079772); Cardiolipin Biosynthesis CL(20:3(8Z,11Z,14Z)/20:3(8Z,11Z,14Z)/18:2(9Z,12Z)/18:2(9Z,12Z)) (SMP0079773); Cardiolipin Biosynthesis CL(20:4(5Z,8Z,11Z,14Z)/16:0/20:4(5Z,8Z,11Z,14Z)/16:0) (SMP0079774); Cardiolipin Biosynthesis CL(20:4(5Z,8Z,11Z,14Z)/16:0/20:4(5Z,8Z,11Z,14Z)/16:1(9Z)) (SMP0079775); Cardiolipin Biosynthesis CL(20:4(5Z,8Z,11Z,14Z)/16:0/20:4(5Z,8Z,11Z,14Z)/18:0) (SMP0079776); Cardiolipin Biosynthesis CL(20:4(5Z,8Z,11Z,14Z)/16:0/20:4(5Z,8Z,11Z,14Z)/18:1(11Z)) (SMP0079777); Cardiolipin Biosynthesis CL(20:4(5Z,8Z,11Z,14Z)/16:0/20:4(5Z,8Z,11Z,14Z)/18:1(9Z)) (SMP0079778); Cardiolipin Biosynthesis CL(20:4(5Z,8Z,11Z,14Z)/16:0/20:4(5Z,8Z,11Z,14Z)/18:2(9Z,12Z)) (SMP0079779); Cardiolipin Biosynthesis CL(20:4(5Z,8Z,11Z,14Z)/16:0/20:4(5Z,8Z,11Z,14Z)/20:4(5Z,8Z,11Z,14Z)) (SMP0079780); Cardiolipin Biosynthesis CL(20:4(5Z,8Z,11Z,14Z)/16:0/20:4(5Z,8Z,11Z,14Z)/22:5(4Z,7Z,10Z,13Z,16Z)) (SMP0079781); Cardiolipin Biosynthesis CL(20:4(5Z,8Z,11Z,14Z)/16:0/20:4(5Z,8Z,11Z,14Z)/22:5(7Z,10Z,13Z,16Z,19Z)) (SMP0079782); Cardiolipin Biosynthesis CL(20:4(5Z,8Z,11Z,14Z)/16:0/20:4(5Z,8Z,11Z,14Z)/22:6(4Z,7Z,10Z,13Z,16Z,19Z)) (SMP0079783); Cardiolipin Biosynthesis CL(20:4(5Z,8Z,11Z,14Z)/16:0/22:5(4Z,7Z,10Z,13Z,16Z)/16:0) (SMP0079784); Cardiolipin Biosynthesis CL(20:4(5Z,8Z,11Z,14Z)/16:0/22:5(4Z,7Z,10Z,13Z,16Z)/20:4(5Z,8Z,11Z,14Z)) (SMP0079785); Cardiolipin Biosynthesis CL(20:4(5Z,8Z,11Z,14Z)/16:0/22:5(4Z,7Z,10Z,13Z,16Z)/22:5(4Z,7Z,10Z,13Z,16Z)) (SMP0079786); Cardiolipin Biosynthesis CL(20:4(5Z,8Z,11Z,14Z)/16:0/22:5(4Z,7Z,10Z,13Z,16Z)/22:5(7Z,10Z,13Z,16Z,19Z)) (SMP0079787); Cardiolipin Biosynthesis CL(20:4(5Z,8Z,11Z,14Z)/16:0/22:5(7Z,10Z,13Z,16Z,19Z)/16:0) (SMP0079788); Cardiolipin Biosynthesis CL(20:4(5Z,8Z,11Z,14Z)/16:0/22:5(7Z,10Z,13Z,16Z,19Z)/20:4(5Z,8Z,11Z,14Z)) (SMP0079789); Cardiolipin Biosynthesis CL(20:4(5Z,8Z,11Z,14Z)/16:0/22:5(7Z,10Z,13Z,16Z,19Z)/22:5(4Z,7Z,10Z,13Z,16Z)) (SMP0079790); Cardiolipin Biosynthesis CL(20:4(5Z,8Z,11Z,14Z)/16:0/22:5(7Z,10Z,13Z,16Z,19Z)/22:5(7Z,10Z,13Z,16Z,19Z)) (SMP0079791); Cardiolipin Biosynthesis CL(20:4(5Z,8Z,11Z,14Z)/16:0/22:6(4Z,7Z,10Z,13Z,16Z,19Z)/16:0) (SMP0079792); Cardiolipin Biosynthesis CL(20:4(5Z,8Z,11Z,14Z)/16:0/22:6(4Z,7Z,10Z,13Z,16Z,19Z)/20:4(5Z,8Z,11Z,14Z)) (SMP0079793); Cardiolipin Biosynthesis CL(20:4(5Z,8Z,11Z,14Z)/16:0/22:6(4Z,7Z,10Z,13Z,16Z,19Z)/22:6(4Z,7Z,10Z,13Z,16Z,19Z)) (SMP0079794); Cardiolipin Biosynthesis CL(20:4(5Z,8Z,11Z,14Z)/16:1(9Z)/20:4(5Z,8Z,11Z,14Z)/16:1(9Z)) (SMP0079795); Cardiolipin Biosynthesis CL(20:4(5Z,8Z,11Z,14Z)/16:1(9Z)/20:4(5Z,8Z,11Z,14Z)/18:1(11Z)) (SMP0079796); Cardiolipin Biosynthesis CL(20:4(5Z,8Z,11Z,14Z)/16:1(9Z)/20:4(5Z,8Z,11Z,14Z)/18:1(9Z)) (SMP0079797); Cardiolipin Biosynthesis CL(20:4(5Z,8Z,11Z,14Z)/16:1(9Z)/20:4(5Z,8Z,11Z,14Z)/18:2(9Z,12Z)) (SMP0079798); Cardiolipin Biosynthesis CL(20:4(5Z,8Z,11Z,14Z)/16:1(9Z)/20:4(5Z,8Z,11Z,14Z)/20:4(5Z,8Z,11Z,14Z)) (SMP0079799); Cardiolipin Biosynthesis CL(20:4(5Z,8Z,11Z,14Z)/16:1(9Z)/20:4(5Z,8Z,11Z,14Z)/22:5(4Z,7Z,10Z,13Z,16Z)) (SMP0079800); Cardiolipin Biosynthesis CL(20:4(5Z,8Z,11Z,14Z)/16:1(9Z)/20:4(5Z,8Z,11Z,14Z)/22:5(7Z,10Z,13Z,16Z,19Z)) (SMP0079801); Cardiolipin Biosynthesis CL(20:4(5Z,8Z,11Z,14Z)/16:1(9Z)/20:4(5Z,8Z,11Z,14Z)/22:6(4Z,7Z,10Z,13Z,16Z,19Z)) (SMP0079802); Cardiolipin Biosynthesis CL(20:4(5Z,8Z,11Z,14Z)/16:1(9Z)/22:5(4Z,7Z,10Z,13Z,16Z)/16:1(9Z)) (SMP0079803); Cardiolipin Biosynthesis CL(20:4(5Z,8Z,11Z,14Z)/16:1(9Z)/22:5(4Z,7Z,10Z,13Z,16Z)/20:4(5Z,8Z,11Z,14Z)) (SMP0079804); Cardiolipin Biosynthesis CL(20:4(5Z,8Z,11Z,14Z)/16:1(9Z)/22:5(4Z,7Z,10Z,13Z,16Z)/22:5(4Z,7Z,10Z,13Z,16Z)) (SMP0079805); Cardiolipin Biosynthesis CL(20:4(5Z,8Z,11Z,14Z)/16:1(9Z)/22:5(4Z,7Z,10Z,13Z,16Z)/22:5(7Z,10Z,13Z,16Z,19Z)) (SMP0079806); Cardiolipin Biosynthesis CL(20:4(5Z,8Z,11Z,14Z)/16:1(9Z)/22:5(7Z,10Z,13Z,16Z,19Z)/16:1(9Z)) (SMP0079807); Cardiolipin Biosynthesis CL(20:4(5Z,8Z,11Z,14Z)/16:1(9Z)/22:5(7Z,10Z,13Z,16Z,19Z)/20:4(5Z,8Z,11Z,14Z)) (SMP0079808); Cardiolipin Biosynthesis CL(20:4(5Z,8Z,11Z,14Z)/16:1(9Z)/22:5(7Z,10Z,13Z,16Z,19Z)/22:5(4Z,7Z,10Z,13Z,16Z)) (SMP0079809); Cardiolipin Biosynthesis CL(20:4(5Z,8Z,11Z,14Z)/16:1(9Z)/22:5(7Z,10Z,13Z,16Z,19Z)/22:5(7Z,10Z,13Z,16Z,19Z)) (SMP0079810); Cardiolipin Biosynthesis CL(20:4(5Z,8Z,11Z,14Z)/16:1(9Z)/22:6(4Z,7Z,10Z,13Z,16Z,19Z)/16:1(9Z)) (SMP0079811); Cardiolipin Biosynthesis CL(20:4(5Z,8Z,11Z,14Z)/16:1(9Z)/22:6(4Z,7Z,10Z,13Z,16Z,19Z)/20:4(5Z,8Z,11Z,14Z)) (SMP0079812); Cardiolipin Biosynthesis CL(20:4(5Z,8Z,11Z,14Z)/16:1(9Z)/22:6(4Z,7Z,10Z,13Z,16Z,19Z)/22:6(4Z,7Z,10Z,13Z,16Z,19Z)) (SMP0079813); Cardiolipin Biosynthesis CL(20:4(5Z,8Z,11Z,14Z)/18:0/20:4(5Z,8Z,11Z,14Z)/16:1(9Z)) (SMP0079814); Cardiolipin Biosynthesis CL(20:4(5Z,8Z,11Z,14Z)/18:0/20:4(5Z,8Z,11Z,14Z)/18:0) (SMP0079815); Cardiolipin Biosynthesis CL(20:4(5Z,8Z,11Z,14Z)/18:0/20:4(5Z,8Z,11Z,14Z)/18:1(11Z)) (SMP0079816); Cardiolipin Biosynthesis CL(20:4(5Z,8Z,11Z,14Z)/18:0/20:4(5Z,8Z,11Z,14Z)/18:1(9Z)) (SMP0079817); Cardiolipin Biosynthesis CL(20:4(5Z,8Z,11Z,14Z)/18:0/20:4(5Z,8Z,11Z,14Z)/18:2(9Z,12Z)) (SMP0079818); Cardiolipin Biosynthesis CL(20:4(5Z,8Z,11Z,14Z)/18:0/20:4(5Z,8Z,11Z,14Z)/20:4(5Z,8Z,11Z,14Z)) (SMP0079819); Cardiolipin Biosynthesis CL(20:4(5Z,8Z,11Z,14Z)/18:0/20:4(5Z,8Z,11Z,14Z)/22:5(4Z,7Z,10Z,13Z,16Z)) (SMP0079820); Cardiolipin Biosynthesis CL(20:4(5Z,8Z,11Z,14Z)/18:0/20:4(5Z,8Z,11Z,14Z)/22:5(7Z,10Z,13Z,16Z,19Z)) (SMP0079821); Cardiolipin Biosynthesis CL(20:4(5Z,8Z,11Z,14Z)/18:0/20:4(5Z,8Z,11Z,14Z)/22:6(4Z,7Z,10Z,13Z,16Z,19Z)) (SMP0079822); Cardiolipin Biosynthesis CL(20:4(5Z,8Z,11Z,14Z)/18:0/22:5(4Z,7Z,10Z,13Z,16Z)/18:0) (SMP0079823); Cardiolipin Biosynthesis CL(20:4(5Z,8Z,11Z,14Z)/18:0/22:5(4Z,7Z,10Z,13Z,16Z)/20:4(5Z,8Z,11Z,14Z)) (SMP0079824); Cardiolipin Biosynthesis CL(20:4(5Z,8Z,11Z,14Z)/18:0/22:5(4Z,7Z,10Z,13Z,16Z)/22:5(4Z,7Z,10Z,13Z,16Z)) (SMP0079825); Cardiolipin Biosynthesis CL(20:4(5Z,8Z,11Z,14Z)/18:0/22:5(4Z,7Z,10Z,13Z,16Z)/22:5(7Z,10Z,13Z,16Z,19Z)) (SMP0079826); Cardiolipin Biosynthesis CL(20:4(5Z,8Z,11Z,14Z)/18:0/22:5(7Z,10Z,13Z,16Z,19Z)/18:0) (SMP0079827); Cardiolipin Biosynthesis CL(20:4(5Z,8Z,11Z,14Z)/18:0/22:5(7Z,10Z,13Z,16Z,19Z)/20:4(5Z,8Z,11Z,14Z)) (SMP0079828); Cardiolipin Biosynthesis CL(20:4(5Z,8Z,11Z,14Z)/18:0/22:5(7Z,10Z,13Z,16Z,19Z)/22:5(4Z,7Z,10Z,13Z,16Z)) (SMP0079829); Cardiolipin Biosynthesis CL(20:4(5Z,8Z,11Z,14Z)/18:0/22:5(7Z,10Z,13Z,16Z,19Z)/22:5(7Z,10Z,13Z,16Z,19Z)) (SMP0079830); Cardiolipin Biosynthesis CL(20:4(5Z,8Z,11Z,14Z)/18:0/22:6(4Z,7Z,10Z,13Z,16Z,19Z)/18:0) (SMP0079831); Cardiolipin Biosynthesis CL(20:4(5Z,8Z,11Z,14Z)/18:0/22:6(4Z,7Z,10Z,13Z,16Z,19Z)/20:4(5Z,8Z,11Z,14Z)) (SMP0079832); Cardiolipin Biosynthesis CL(20:4(5Z,8Z,11Z,14Z)/18:0/22:6(4Z,7Z,10Z,13Z,16Z,19Z)/22:6(4Z,7Z,10Z,13Z,16Z,19Z)) (SMP0079833); Cardiolipin Biosynthesis CL(20:4(5Z,8Z,11Z,14Z)/18:1(11Z)/20:4(5Z,8Z,11Z,14Z)/18:1(11Z)) (SMP0079834); Cardiolipin Biosynthesis CL(20:4(5Z,8Z,11Z,14Z)/18:1(11Z)/20:4(5Z,8Z,11Z,14Z)/18:1(9Z)) (SMP0079835); Cardiolipin Biosynthesis CL(20:4(5Z,8Z,11Z,14Z)/18:1(11Z)/20:4(5Z,8Z,11Z,14Z)/18:2(9Z,12Z)) (SMP0079836); Cardiolipin Biosynthesis CL(20:4(5Z,8Z,11Z,14Z)/18:1(11Z)/20:4(5Z,8Z,11Z,14Z)/20:4(5Z,8Z,11Z,14Z)) (SMP0079837); Cardiolipin Biosynthesis CL(20:4(5Z,8Z,11Z,14Z)/18:1(11Z)/20:4(5Z,8Z,11Z,14Z)/22:5(4Z,7Z,10Z,13Z,16Z)) (SMP0079838); Cardiolipin Biosynthesis CL(20:4(5Z,8Z,11Z,14Z)/18:1(11Z)/20:4(5Z,8Z,11Z,14Z)/22:5(7Z,10Z,13Z,16Z,19Z)) (SMP0079839); Cardiolipin Biosynthesis CL(20:4(5Z,8Z,11Z,14Z)/18:1(11Z)/20:4(5Z,8Z,11Z,14Z)/22:6(4Z,7Z,10Z,13Z,16Z,19Z)) (SMP0079840); Cardiolipin Biosynthesis CL(20:4(5Z,8Z,11Z,14Z)/18:1(11Z)/22:5(4Z,7Z,10Z,13Z,16Z)/18:1(11Z)) (SMP0079841); Cardiolipin Biosynthesis CL(20:4(5Z,8Z,11Z,14Z)/18:1(11Z)/22:5(4Z,7Z,10Z,13Z,16Z)/18:1(9Z)) (SMP0079842); Cardiolipin Biosynthesis CL(20:4(5Z,8Z,11Z,14Z)/18:1(11Z)/22:5(4Z,7Z,10Z,13Z,16Z)/20:4(5Z,8Z,11Z,14Z)) (SMP0079843); Cardiolipin Biosynthesis CL(20:4(5Z,8Z,11Z,14Z)/18:1(11Z)/22:5(4Z,7Z,10Z,13Z,16Z)/22:5(4Z,7Z,10Z,13Z,16Z)) (SMP0079844); Cardiolipin Biosynthesis CL(20:4(5Z,8Z,11Z,14Z)/18:1(11Z)/22:5(4Z,7Z,10Z,13Z,16Z)/22:5(7Z,10Z,13Z,16Z,19Z)) (SMP0079845); Cardiolipin Biosynthesis CL(20:4(5Z,8Z,11Z,14Z)/18:1(11Z)/22:5(7Z,10Z,13Z,16Z,19Z)/18:1(11Z)) (SMP0079846); Cardiolipin Biosynthesis CL(20:4(5Z,8Z,11Z,14Z)/18:1(11Z)/22:5(7Z,10Z,13Z,16Z,19Z)/18:1(9Z)) (SMP0079847); Cardiolipin Biosynthesis CL(20:4(5Z,8Z,11Z,14Z)/18:1(11Z)/22:5(7Z,10Z,13Z,16Z,19Z)/20:4(5Z,8Z,11Z,14Z)) (SMP0079848); Cardiolipin Biosynthesis CL(20:4(5Z,8Z,11Z,14Z)/18:1(11Z)/22:5(7Z,10Z,13Z,16Z,19Z)/22:5(4Z,7Z,10Z,13Z,16Z)) (SMP0079849); Cardiolipin Biosynthesis CL(20:4(5Z,8Z,11Z,14Z)/18:1(11Z)/22:5(7Z,10Z,13Z,16Z,19Z)/22:5(7Z,10Z,13Z,16Z,19Z)) (SMP0079850); Cardiolipin Biosynthesis CL(20:4(5Z,8Z,11Z,14Z)/18:1(11Z)/22:6(4Z,7Z,10Z,13Z,16Z,19Z)/18:1(11Z)) (SMP0079851); Cardiolipin Biosynthesis CL(20:4(5Z,8Z,11Z,14Z)/18:1(11Z)/22:6(4Z,7Z,10Z,13Z,16Z,19Z)/18:1(9Z)) (SMP0079852); Cardiolipin Biosynthesis CL(20:4(5Z,8Z,11Z,14Z)/18:1(11Z)/22:6(4Z,7Z,10Z,13Z,16Z,19Z)/20:4(5Z,8Z,11Z,14Z)) (SMP0079853); Cardiolipin Biosynthesis CL(20:4(5Z,8Z,11Z,14Z)/18:1(11Z)/22:6(4Z,7Z,10Z,13Z,16Z,19Z)/22:6(4Z,7Z,10Z,13Z,16Z,19Z)) (SMP0079854); Cardiolipin Biosynthesis CL(20:4(5Z,8Z,11Z,14Z)/18:1(9Z)/20:4(5Z,8Z,11Z,14Z)/18:1(9Z)) (SMP0079855); Cardiolipin Biosynthesis CL(20:4(5Z,8Z,11Z,14Z)/18:1(9Z)/20:4(5Z,8Z,11Z,14Z)/18:2(9Z,12Z)) (SMP0079856); Cardiolipin Biosynthesis CL(20:4(5Z,8Z,11Z,14Z)/18:1(9Z)/20:4(5Z,8Z,11Z,14Z)/20:4(5Z,8Z,11Z,14Z)) (SMP0079857); Cardiolipin Biosynthesis CL(20:4(5Z,8Z,11Z,14Z)/18:1(9Z)/20:4(5Z,8Z,11Z,14Z)/22:5(4Z,7Z,10Z,13Z,16Z)) (SMP0079858); Cardiolipin Biosynthesis CL(20:4(5Z,8Z,11Z,14Z)/18:1(9Z)/20:4(5Z,8Z,11Z,14Z)/22:5(7Z,10Z,13Z,16Z,19Z)) (SMP0079859); Cardiolipin Biosynthesis CL(20:4(5Z,8Z,11Z,14Z)/18:1(9Z)/20:4(5Z,8Z,11Z,14Z)/22:6(4Z,7Z,10Z,13Z,16Z,19Z)) (SMP0079860); Cardiolipin Biosynthesis CL(20:4(5Z,8Z,11Z,14Z)/18:1(9Z)/22:5(4Z,7Z,10Z,13Z,16Z)/18:1(11Z)) (SMP0079861); Cardiolipin Biosynthesis CL(20:4(5Z,8Z,11Z,14Z)/18:1(9Z)/22:5(4Z,7Z,10Z,13Z,16Z)/18:1(9Z)) (SMP0079862); Cardiolipin Biosynthesis CL(20:4(5Z,8Z,11Z,14Z)/18:1(9Z)/22:5(4Z,7Z,10Z,13Z,16Z)/20:4(5Z,8Z,11Z,14Z)) (SMP0079863); Cardiolipin Biosynthesis CL(20:4(5Z,8Z,11Z,14Z)/18:1(9Z)/22:5(4Z,7Z,10Z,13Z,16Z)/22:5(4Z,7Z,10Z,13Z,16Z)) (SMP0079864); Cardiolipin Biosynthesis CL(20:4(5Z,8Z,11Z,14Z)/18:1(9Z)/22:5(4Z,7Z,10Z,13Z,16Z)/22:5(7Z,10Z,13Z,16Z,19Z)) (SMP0079865); Cardiolipin Biosynthesis CL(20:4(5Z,8Z,11Z,14Z)/18:1(9Z)/22:5(7Z,10Z,13Z,16Z,19Z)/18:1(11Z)) (SMP0079866); Cardiolipin Biosynthesis CL(20:4(5Z,8Z,11Z,14Z)/18:1(9Z)/22:5(7Z,10Z,13Z,16Z,19Z)/18:1(9Z)) (SMP0079867); Cardiolipin Biosynthesis CL(20:4(5Z,8Z,11Z,14Z)/18:1(9Z)/22:5(7Z,10Z,13Z,16Z,19Z)/20:4(5Z,8Z,11Z,14Z)) (SMP0079868); Cardiolipin Biosynthesis CL(20:4(5Z,8Z,11Z,14Z)/18:1(9Z)/22:5(7Z,10Z,13Z,16Z,19Z)/22:5(4Z,7Z,10Z,13Z,16Z)) (SMP0079869); Cardiolipin Biosynthesis CL(20:4(5Z,8Z,11Z,14Z)/18:1(9Z)/22:5(7Z,10Z,13Z,16Z,19Z)/22:5(7Z,10Z,13Z,16Z,19Z)) (SMP0079870); Cardiolipin Biosynthesis CL(20:4(5Z,8Z,11Z,14Z)/18:1(9Z)/22:6(4Z,7Z,10Z,13Z,16Z,19Z)/18:1(11Z)) (SMP0079871)

Protein: Phosphatidate cytidylyltransferase 2 (gene CDS2, UniProt A0JNC1, BMDBP00079) (part 12 of 16)